Npr2 mouse PMID:30249793
Organism: Mus musculus
Type: Gene Ontology causal activity model
Gene products: Npr2

Activities:
1. activity of Npr2 [mutant phenotype: PMID 30249793]
   part of: axonogenesis [PMID 30249793]

2. activity of Npr2 [mutant phenotype: PMID 30249793]
   part of: multicellular organism growth [PMID 30249793]

3. activity of Npr2 [mutant phenotype: PMID 30249793]
   part of: bone growth [PMID 30249793]